XYLT1 (Homo sapiens): relations recorded in Recon X
Pathway Commons derived these pairs by rule from the database's reactions. Any PMIDs belong to those reactions, and may not test the pair.

XYLT1 controls consumption of UDP-alpha-D-xylose(2-) [PMID 8496172, 11087729, 11099377, 12512856, 15294915, 15461586 and 1 more].
XYLT1 controls production of UDP(3-) [PMID 8496172, 11087729, 11099377, 12512856, 15294915, 15461586 and 1 more].